An enzyme

Name of this enzyme: Transferred to 3.4.23.15
EC 3.4.99.19
Class: Hydrolases > Acting on peptide bonds (peptidases) > Endopeptidases of unknown catalytic mechanism (sub-subclass is currently empty)

Comment:
  Transferred entry: renin. Now EC 3.4.23.15, renin

History:
  EC 3.4.99.19 created 1972, deleted 1981
